Overexpression of ING3 is associated with attenuation of migration and invasion in breast cancer
Overexpression of ING3 is associated with attenuation of migration and invasion in breast cancer. Huimeng Li, et al. Exp Ther Med. 2021 Jul;22(1):699. PMC8120550, F9

Potential pathway regulated by ING3. (A) GeneMANIA analysis revealed interaction between ING3 and a core protein of the Wnt/β-catenin pathway, while Kyoto Encyclopedia of Genes and Genomes pathway analysis demonstrated that ING3 may regulate the Wnt/β-catenin pathway. (B) Wnt signaling pathway. (C) Wnt signaling pathway involved in breast cancer. ING3, inhibitor of growth 3.

Possible Mus musculus genes, matched automatically to the figure's text: Ryk, Apo, Pd, ap, tor
